# BetI regulon

Organism: Shewanella halifaxensis HAW-EB4
Source: RegPrecise 3
Regulator type: Transcription factor
Regulation mode: repressor
Size: 5 genes in 1 operons
Method: comparative genomics reconstruction; positions are relative to the first gene's start codon

Regulated operons:
Operon betI-betB-betA-betT-Sbal_1327
  Site: TTAATTGAACGTTCAATCAA at -96 (score 7.3)
  betI (Shal_1059): glycine betaine biosynthesis transcriptional regulator, TetR family
  betB (Shal_1058): Betaine aldehyde dehydrogenase (EC 1.2.1.8)
  betA (Shal_1057): Choline dehydrogenase (EC 1.1.99.1)
  betT (Shal_1056): Predicted choline transporter BetT, BCCT family
  Sbal_1327 (Shal_1055): Conserved hypothetical protein 2001

Biological process: Osmotic stress response
Effector: Betaine
Regulator family: TetR
Regulator locus tag: Shal_1059
Regulog: BetI - Shewanellaceae
